Pathway: chlorophyll biosynthesis
Organism: Rubrivivax gelatinosus (Rhodocyclus gelatinosus) (Rhodopseudomonas gelatinosa)

Class: Porphyrin-containing compound metabolism

Member: Aerobic magnesium-protoporphyrin IX monomethyl ester [oxidative] cyclase, gene acsF, UniProt P0DJN9, EC 1.14.13.81
  Mg-protoporphyrin IX 13-monomethyl ester + 3 NADPH + 3 O2 + 2 H(+) = 3,8-divinyl protochlorophyllide a + 3 NADP(+) + 5 H2O [RHEA:33235]
  Cofactors: Fe cation
  Function: Catalyzes the formation of the isocyclic ring in chlorophyll biosynthesis in aerobic conditions. Mediates the cyclase reaction, which results in the formation of divinylprotochlorophyllide (Pchlide) characteristic of all chlorophylls from magnesium-protoporphyrin IX 13-monomethyl ester (MgPMME).
